GDP-alpha-D-mannose biosynthesis in Salmonella montevideo

Class: Nucleotide-sugar biosynthesis

Sub-pathway: alpha-D-mannose 1-phosphate from D-fructose 6-phosphate
Step 2 of 2: Phosphomannomutase, gene manB, UniProt Q01411, EC 5.4.2.8
  alpha-D-mannose 1-phosphate = D-mannose 6-phosphate [RHEA:11140]
  Cofactors: Mg(2+)
  Function: Involved in GDP-mannose biosynthesis which serves as the activated sugar nucleotide precursor for mannose residues in cell surface polysaccharides. This enzyme participates in synthesis of the LPS O antigen.

Sub-pathway: GDP-alpha-D-mannose from alpha-D-mannose 1-phosphate (GTP route)
Step 1 of 1: Mannose-1-phosphate guanylyltransferase, gene manC, UniProt Q01410, EC 2.7.7.13
  alpha-D-mannose 1-phosphate + GTP + H(+) = GDP-alpha-D-mannose + diphosphate [RHEA:15229]
